# tRNA(Ser)
KEGG compound C01650

Reactions:
  ATP + L-Serine + tRNA(Ser) <=> AMP + Diphosphate + L-Seryl-tRNA(Ser) (R03662, EC 6.1.1.11)

Comment:
  Generic compound in reaction hierarchy

Cross-references:
  PubChem: 4799
  ChEBI: 29179
